6-t-butyl-2-(furan-2-carboxamido)-4,5,6,7-tetrahydrobenzo(b)thiophene-3-carboxylic acid
organism not stated, Comparative Toxicogenomics Database, MeSH C000607369

Effects on cell and tissue processes:
- 6-t-butyl-2-(furan-2-carboxamido)-4,5,6,7-tetrahydrobenzo(b)thiophene-3-carboxylic acid results in increased negative regulation of intracellular calcium activated chloride channel activity (PMID 33872679)
